# 3-(3-hydroxyphenyl)propanoate,NADH:oxygen oxidoreductase (2-hydroxylating)
KEGG reaction R06786

[Equation]
3-(3-Hydroxyphenyl)propanoic acid + Oxygen + NADH + H+ <=> 3-(2,3-Dihydroxyphenyl)propanoate + H2O + NAD+

[Compounds]
H2O (C00001, H2O)
NAD+ (C00003, C21H28N7O14P2)
NADH (C00004, C21H29N7O14P2)
Oxygen (C00007, O2)
H+ (C00080, H)
3-(2,3-Dihydroxyphenyl)propanoate (C04044, C9H10O4)
3-(3-Hydroxyphenyl)propanoic acid (C11457, C9H10O3)

[Substrate-product pairs]
NAD+ / NADH (RC00001)
3-(2,3-Dihydroxyphenyl)propanoate / 3-(3-Hydroxyphenyl)propanoic acid (RC00236)

[Pathways]
Phenylalanine metabolism (map00360)
Metabolic pathways (map01100)
Microbial metabolism in diverse environments (map01120)
Degradation of aromatic compounds (map01220)

[Enzymes]
3-(3-hydroxyphenyl)propanoate hydroxylase (EC 1.14.13.127)

[Orthologs]
3-(3-hydroxy-phenyl)propionate hydroxylase (mhpA, K05712): E. coli mhpA

[Cross-references]
RHEA: 24788
